MNXR120136: reaction in the MetaNetX namespace

Reaction: (9Z,12Z)-octadecadienoate + H(+) + ATP = diphosphate + linoleyl-AMP
Mass and charge balanced.
Compounds:
- (9Z,12Z)-octadecadienoate (MNXM1108069; chebi:30245), C18H31O2, charge -1, SMILES CCCCC/C=C\C/C=C\CCCCCCCC(=O)[O-]
- H(+) (MNXM1; mnx:PROTON), H, charge 1, SMILES [H+]
- ATP (MNXM3; chebi:30616), C10H12N5O13P3, charge -4, SMILES NC1=NC=NC2=C1N=CN2[C@@H]1O[C@H](COP(=O)([O-])OP(=O)([O-])OP(=O)([O-])[O-])[C@@H](O)[C@H]1O
- diphosphate (MNXM11; chebi:33019), HO7P2, charge -3, SMILES [H]OP(=O)([O-])OP(=O)([O-])[O-]
- linoleyl-AMP (MNXM148326; metacycM:CPD-17731), C28H43N5O8P, charge -1, SMILES CCCCC/C=C\C/C=C\CCCCCCCC(=O)OP(=O)([O-])OC[C@H]1O[C@@H](N2C=NC3=C(N)N=CN=C32)[C@H](O)[C@@H]1O
EC numbers: 6.1; 6.1.-.-

The same reaction in each source database:
- MetaCyc RXN-16498: linoleate + ATP + H+ => linoleyl-AMP + diphosphate
- ModelSEED rxn43805: ATP + Linoleate = PPi + linoleyl-AMP
